MNXR167573: reaction in the MetaNetX namespace

Reaction: reduced [NADPH--hemoprotein reductase] (MNXM1090405) + 26-hydroxyhexacosanoate (MNXM23846) + O2 (MNXM735438) = oxidized [NADPH--hemoprotein reductase] (MNXM1090406) + 26-oxohexacosanoate (MNXM145654) + 2 H2O (WATER)
Not balanced or not checked.

The same reaction in each source database:
- Rhea 39059: 26-hydroxyhexacosanoate + reduced [NADPH--hemoprotein reductase] + O2 = 26-oxohexacosanoate + oxidized [NADPH--hemoprotein reductase] + 2 H2O + H(+)
